Pathway: isopentenyl diphosphate biosynthesis via DXP pathway
Organism: Acinetobacter baumannii (strain ATCC 17978 / DSM 105126 / CIP 53.77 / LMG 1025 / NCDC KC755 / 5377)

Class: Isoprenoid biosynthesis

Sub-pathway: isopentenyl diphosphate from 1-deoxy-D-xylulose 5-phosphate
Step 1 of 6: 1-deoxy-D-xylulose 5-phosphate reductoisomerase, gene dxr (A1S_1971), UniProt A3M654, EC 1.1.1.267
  1-deoxy-D-xylulose 5-phosphate + NADPH + H(+) => 2-C-methyl-D-erythritol 4-phosphate + NADP(+) [RHEA:13717]
  Cofactors: Mg(2+), Mn(2+)
  Function: Catalyzes the NADPH-dependent rearrangement and reduction of 1-deoxy-D-xylulose-5-phosphate (DXP) to 2-C-methyl-D-erythritol 4-phosphate (MEP).
  Evidence for the pathway: by sequence model
Step 2 of 6: 2-C-methyl-D-erythritol 4-phosphate cytidylyltransferase, gene ispD (A1S_1895), UniProt A3M5X8, EC 2.7.7.60
  2-C-methyl-D-erythritol 4-phosphate + CTP + H(+) = 4-CDP-2-C-methyl-D-erythritol + diphosphate [RHEA:13429]
  Function: Catalyzes the formation of 4-diphosphocytidyl-2-C-methyl-D-erythritol from CTP and 2-C-methyl-D-erythritol 4-phosphate (MEP).
  Evidence for the pathway: by sequence model
Step 3 of 6: 4-diphosphocytidyl-2-C-methyl-D-erythritol kinase, gene ispE (A1S_0834), UniProt A3M2X4, EC 2.7.1.148
  4-CDP-2-C-methyl-D-erythritol + ATP = 4-CDP-2-C-methyl-D-erythritol 2-phosphate + ADP + H(+) [RHEA:18437]
  Evidence for the pathway: by sequence model
Step 4 of 6: 2-C-methyl-D-erythritol 2,4-cyclodiphosphate synthase, gene ispF (A1S_1982), UniProt A3M665, EC 4.6.1.12
  4-CDP-2-C-methyl-D-erythritol 2-phosphate = 2-C-methyl-D-erythritol 2,4-cyclic diphosphate + CMP [RHEA:23864]
  Cofactors: a divalent metal cation
  Evidence for the pathway: by sequence model
Step 5 of 6: 4-hydroxy-3-methylbut-2-en-1-yl diphosphate synthase (flavodoxin), gene ispG (A1S_0502), UniProt A3M211, EC 1.17.7.3
  (2E)-4-hydroxy-3-methylbut-2-enyl diphosphate + oxidized [flavodoxin] + H2O + 2 H(+) = 2-C-methyl-D-erythritol 2,4-cyclic diphosphate + reduced [flavodoxin] [RHEA:43604]
  Cofactors: [4Fe-4S] cluster
  Evidence for the pathway: by sequence model
Step 6 of 6: 4-hydroxy-3-methylbut-2-enyl diphosphate reductase, gene ispH (A1S_3169), UniProt A3M9H2, EC 1.17.7.4
  isopentenyl diphosphate + 2 oxidized [2Fe-2S]-[ferredoxin] + H2O = (2E)-4-hydroxy-3-methylbut-2-enyl diphosphate + 2 reduced [2Fe-2S]-[ferredoxin] + 2 H(+) [RHEA:24488]
  dimethylallyl diphosphate + 2 oxidized [2Fe-2S]-[ferredoxin] + H2O = (2E)-4-hydroxy-3-methylbut-2-enyl diphosphate + 2 reduced [2Fe-2S]-[ferredoxin] + 2 H(+) [RHEA:24825]
  Cofactors: [4Fe-4S] cluster
  Function: Catalyzes the conversion of 1-hydroxy-2-methyl-2-(E)-butenyl 4-diphosphate (HMBPP) into a mixture of isopentenyl diphosphate (IPP) and dimethylallyl diphosphate (DMAPP). Acts in the terminal step of the DOXP/MEP pathway for isoprenoid precursor biosynthesis.
  Evidence for the pathway: by sequence model
